One subsystem of OptFlux repository model iTO977, a genome-scale metabolic model of Saccharomyces cerevisiae S288C: 34 reactions and 39 genes.

1. Leucyl-tRNA synthetase, mitochondrial, EC 6.1.1.4
   tRNA(Leu) [mitochondrion] + ATP_C10H16N5O13P3 [mitochondrion] + L-leucine_C6H13NO2 [cytoplasm] => diphosphate_H4O7P2 [cytoplasm] + AMP_C10H14N5O7P [mitochondrion] + L-leucyl-tRNA(Leu) [mitochondrion]
   Genes: NAM2

2. Alanyl-tRNA synthetase, cytoplasmic, EC 6.1.1.7
   L-alanine_C3H7NO2 + ATP_C10H16N5O13P3 + tRNA(Ala) => diphosphate_H4O7P2 + L-alanyl-tRNA(Ala) + AMP_C10H14N5O7P  (cytoplasm)
   Genes: ALA1

3. Putative prolyl-tRNA synthetase YHR020W, EC 6.1.1.15
   L-proline_C5H9NO2 + ATP_C10H16N5O13P3 + tRNA(Pro) => diphosphate_H4O7P2 + L-prolyl-tRNA(Pro) + AMP_C10H14N5O7P  (cytoplasm)
   Genes: YHR020W

4. Asparaginyl-tRNA synthetase, cytoplasmic, EC 6.1.1.22
   L-asparagine_C4H8N2O3 + transfer RNA + ATP_C10H16N5O13P3 => diphosphate_H4O7P2 + L-asparaginyl-tRNA(Asn) + AMP_C10H14N5O7P  (cytoplasm)
   Genes: DED81

5. Phenylalanyl-tRNA synthetase alpha chain, EC 6.1.1.20
   tRNA(Phe) + L-phenylalanine_C9H11NO2 + ATP_C10H16N5O13P3 => diphosphate_H4O7P2 + L-phenylalanyl-tRNA(Phe) + AMP_C10H14N5O7P  (cytoplasm)
   Genes: FRS2 and FRS1

6. Phenylalanyl-tRNA synthetase beta chain, EC 6.1.1.20
   ATP_C10H16N5O13P3 [mitochondrion] + tRNA(Phe) [cytoplasm] + L-phenylalanine_C9H11NO2 [cytoplasm] => diphosphate_H4O7P2 [cytoplasm] + L-phenylalanyl-tRNA(Phe) [cytoplasm] + AMP_C10H14N5O7P [cytoplasm]
   Genes: FRS1

7. Threonyl-tRNA synthetase, cytoplasmic, EC 6.1.1.3
   L-threonine_C4H9NO3 + tRNA(Thr) + ATP_C10H16N5O13P3 => L-threonyl-tRNA(Thr) + diphosphate_H4O7P2 + AMP_C10H14N5O7P  (cytoplasm)
   Genes: THS1

8. Aspartyl-tRNA synthetase, cytoplasmic, EC 6.1.1.12
   tRNA(Asp) + L-aspartate_C4H7NO4 + ATP_C10H16N5O13P3 => L-aspartyl-tRNA(Asp) + diphosphate_H4O7P2 + AMP_C10H14N5O7P  (cytoplasm)
   Genes: DPS1

9. Tryptophanyl-tRNA synthetase, cytoplasmic, EC 6.1.1.2
   tRNA(Trp) [cytoplasm] + L-tryptophan_C11H12N2O2 [mitochondrion] + ATP_C10H16N5O13P3 [cytoplasm] => diphosphate_H4O7P2 [cytoplasm] + L-tryptophanyl-tRNA(Trp) [cytoplasm] + AMP_C10H14N5O7P [cytoplasm]
   Genes: WRS1

10. Glycyl-tRNA synthetase 1, EC 6.1.1.14
   tRNA(Gly) + glycine_C2H5NO2 + ATP_C10H16N5O13P3 => diphosphate_H4O7P2 + glycyl-tRNA(Gly) + AMP_C10H14N5O7P  (cytoplasm)
   Genes: GRS1 or GRS2

11. Histidyl-tRNA synthetase, mitochondrial, EC 6.1.1.21
   tRNA(His) + L-histidine_C6H9N3O2 + ATP_C10H16N5O13P3 => diphosphate_H4O7P2 + L-histidyl-tRNA(His) + AMP_C10H14N5O7P  (cytoplasm)
   Genes: HTS1

12. Leucyl-tRNA synthetase, cytoplasmic, EC 6.1.1.4
   tRNA(Leu) + L-leucine_C6H13NO2 + ATP_C10H16N5O13P3 => L-leucyl-tRNA(Leu) + diphosphate_H4O7P2 + AMP_C10H14N5O7P  (cytoplasm)
   Genes: CDC60

13. Isoleucyl-tRNA synthetase, mitochondrial, EC 6.1.1.5
   tRNA(Ile) [mitochondrion] + ATP_C10H16N5O13P3 [mitochondrion] + L-isoleucine_C6H13NO2 [cytoplasm] => AMP_C10H14N5O7P [mitochondrion] + L-isoleucyl-tRNA(Ile) [mitochondrion] + diphosphate_H4O7P2 [mitochondrion]
   Genes: ISM1

14. Tyrosyl-tRNA synthetase, cytoplasmic, EC 6.1.1.1
   tRNA(Tyr) + L-tyrosine_C9H11NO3 + ATP_C10H16N5O13P3 => diphosphate_H4O7P2 + AMP_C10H14N5O7P + L-tyrosyl-tRNA(Tyr)  (cytoplasm)
   Genes: TYS1

15. Glutamyl-tRNA synthetase, cytoplasmic, EC 6.1.1.17
   L-glutamate_C5H9NO4 + tRNA(Glu) + ATP_C10H16N5O13P3 => diphosphate_H4O7P2 + L-glutamyl-tRNA(Glu) + AMP_C10H14N5O7P  (cytoplasm)
   Genes: GUS1

16. Asparaginyl-tRNA synthetase, mitochondrial, EC 6.1.1.22
   tRNA(Asn) [mitochondrion] + ATP_C10H16N5O13P3 [mitochondrion] + L-asparagine_C4H8N2O3 [cytoplasm] => AMP_C10H14N5O7P [mitochondrion] + L-asparaginyl-tRNA(Asn) [mitochondrion] + diphosphate_H4O7P2 [mitochondrion]
   Genes: SLM5

17. Glutaminyl-tRNA synthetase, EC 6.1.1.18
   L-glutamine_C5H10N2O3 + tRNA(Gln) + ATP_C10H16N5O13P3 => L-glutaminyl-tRNA(Gln) + diphosphate_H4O7P2 + AMP_C10H14N5O7P  (cytoplasm)
   Genes: GLN4

18. Threonyl-tRNA synthetase, mitochondrial, EC 6.1.1.3
   ATP_C10H16N5O13P3 [mitochondrion] + tRNA(Thr) [mitochondrion] + L-threonine_C4H9NO3 [mitochondrion] => diphosphate_H4O7P2 [cytoplasm] + AMP_C10H14N5O7P [mitochondrion] + L-threonyl-tRNA(Thr) [mitochondrion]
   Genes: MST1

19. Methionyl-tRNA synthetase, cytoplasmic, EC 6.1.1.10
   L-methionine_C5H11NO2S + tRNA(Met) + ATP_C10H16N5O13P3 => diphosphate_H4O7P2 + L-methionyl-tRNA(Met) + AMP_C10H14N5O7P  (cytoplasm)
   Genes: MES1

20. Valyl-tRNA synthetase, mitochondrial, EC 6.1.1.9
   tRNA(Val) + ATP_C10H16N5O13P3 + L-valine_C5H11NO2 => diphosphate_H4O7P2 + L-valyl-tRNA(Val) + AMP_C10H14N5O7P  (cytoplasm)
   Genes: VAS1

21. Arginyl-tRNA synthetase, mitochondrial, EC 6.1.1.19
   L-arginine_C6H14N4O2 + ATP_C10H16N5O13P3 + tRNA(Arg) => diphosphate_H4O7P2 + L-arginyl-tRNA(Arg) + AMP_C10H14N5O7P  (cytoplasm)
   Genes: YDR341C or MSR1

22. Tyrosyl-tRNA synthetase, mitochondrial, EC 6.1.1.1
   ATP_C10H16N5O13P3 [mitochondrion] + tRNA(Tyr) [mitochondrion] + L-tyrosine_C9H11NO3 [cytoplasm] => AMP_C10H14N5O7P [mitochondrion] + diphosphate_H4O7P2 [mitochondrion] + L-tyrosyl-tRNA(Tyr) [mitochondrion]
   Genes: MSY1

23. Tryptophanyl-tRNA synthetase, mitochondrial, EC 6.1.1.2
   tRNA(Trp) + ATP_C10H16N5O13P3 + L-tryptophan_C11H12N2O2 => AMP_C10H14N5O7P + L-tryptophanyl-tRNA(Trp) + diphosphate_H4O7P2  (mitochondrion)
   Genes: MSW1

24. Lysyl-tRNA synthetase, cytoplasmic, EC 6.1.1.6
   L-lysine_C6H14N2O2 + tRNA(Lys) + ATP_C10H16N5O13P3 => diphosphate_H4O7P2 + L-lysyl-tRNA(Lys) + AMP_C10H14N5O7P  (cytoplasm)
   Genes: KRS1

25. Methionyl-tRNA synthetase, mitochondrial, EC 6.1.1.10
   tRNA(Met) [mitochondrion] + ATP_C10H16N5O13P3 [mitochondrion] + L-methionine_C5H11NO2S [cytoplasm] => diphosphate_H4O7P2 [cytoplasm] + AMP_C10H14N5O7P [mitochondrion] + L-methionyl-tRNA(Met) [mitochondrion]
   Genes: MSM1

26. Methionyl-tRNA formyltransferase, mitochondrial, EC 2.1.2.9
   10-formyltetrahydrofolate_C20H23N7O7 + L-methionyl-tRNA(Met) => N-formylmethionyl-tRNA(fMet) + tetrahydrofolate_C19H23N7O6  (mitochondrion)
   Genes: FMT1

27. Seryl-tRNA synthetase, cytoplasmic, EC 6.1.1.11
   tRNA(Ser) + L-serine_C3H7NO3 + ATP_C10H16N5O13P3 => diphosphate_H4O7P2 + L-seryl-tRNA(Ser) + AMP_C10H14N5O7P  (cytoplasm)
   Genes: (SES1 or DIA1) or DIA4

28. Lysyl-tRNA synthetase, mitochondrial, EC 6.1.1.6
   tRNA(Lys) + ATP_C10H16N5O13P3 + L-lysine_C6H14N2O2 => AMP_C10H14N5O7P + L-lysyl-tRNA(Lys) + diphosphate_H4O7P2  (mitochondrion)
   Genes: MSK1 and YPR1

29. Cysteinyl-tRNA synthetase, EC 6.1.1.16
   tRNA(Cys) + L-cysteine_C3H7NO2S + ATP_C10H16N5O13P3 => diphosphate_H4O7P2 + L-cysteinyl-tRNA(Cys) + AMP_C10H14N5O7P  (cytoplasm)
   Genes: CRS1

30. Aspartyl-tRNA synthetase, mitochondrial, EC 6.1.1.12
   ATP_C10H16N5O13P3 + tRNA(Asp) + L-aspartate_C4H7NO4 => AMP_C10H14N5O7P + L-aspartyl-tRNA(Asp) + diphosphate_H4O7P2  (mitochondrion)
   Genes: MSD1

31. Glutamyl-tRNA synthetase, mitochondrial, EC 6.1.1.17
   ATP_C10H16N5O13P3 + glutamate_C5H9NO4 + tRNA(Glu) => L-glutamyl-tRNA(Glu) + AMP_C10H14N5O7P + diphosphate_H4O7P2  (mitochondrion)
   Genes: MSE1

32. Probable prolyl-tRNA synthetase, mitochondrial, EC 6.1.1.15
   L-proline_C5H9NO2 [mitochondrion] + tRNA(Pro) [mitochondrion] + ATP_C10H16N5O13P3 [cytoplasm] => L-prolyl-tRNA(Pro) [mitochondrion] + diphosphate_H4O7P2 [cytoplasm] + AMP_C10H14N5O7P [cytoplasm]
   Genes: AIM10

33. Phenylalanyl-tRNA synthetase, mitochondrial, EC 6.1.1.20
   tRNA(Phe) [mitochondrion] + ATP_C10H16N5O13P3 [mitochondrion] + L-phenylalanine_C9H11NO2 [cytoplasm] => L-phenylalanyl-tRNA(Phe) [mitochondrion] + AMP_C10H14N5O7P [mitochondrion] + diphosphate_H4O7P2 [mitochondrion]
   Genes: MSF1

34. Isoleucyl-tRNA synthetase, cytoplasmic, EC 6.1.1.5
   tRNA(Ile) + L-isoleucine_C6H13NO2 + ATP_C10H16N5O13P3 => diphosphate_H4O7P2 + L-isoleucyl-tRNA(Ile) + AMP_C10H14N5O7P  (cytoplasm)
   Genes: ILS1

Genes: NAM2, ALA1, YHR020W, DED81, FMT1, FRS2, FRS1, THS1, DPS1, WRS1, GRS1, GRS2, HTS1, CDC60, ISM1, TYS1, GUS1, SLM5, GLN4, MST1, MES1, VAS1, YDR341C, MSR1, MSY1, MSW1, KRS1, MSM1, SES1, DIA1, DIA4, MSK1, YPR1, CRS1, MSD1, MSE1, AIM10, MSF1, ILS1

Subsystem: tRNA synthesis